Organism: Homo sapiens
Source: CORUM
Purification: cosedimentation
Reference: PMID 15234968

Subunits (2):
- SUCLG2 (succinate-CoA ligase GDP-forming subunit beta): Succinate--CoA ligase [GDP-forming] subunit beta, mitochondrial
- SUCLG1 (succinate-CoA ligase GDP/ADP-forming subunit alpha): Succinate--CoA ligase [ADP/GDP-forming] subunit alpha, mitochondrial

Complex: Succinyl-CoA synthetase, GDP-forming
Synonyms: succinyl-CoA ligase
Functions: protein binding; GTP binding; mitochondrion; purine nucleobase metabolic process; purine nucleotide metabolic process; metabolic process
Disease: A deletion in SUCLG1, a gene that encodes the alpha subunit of the Krebs-cycle enzyme succinate-coenzyme A ligase (SUCL) causes fatal infantile lactic acidosis(PMID:17668387).
